C1a-C1b:*-O1a:C1z-C2y; C1a-C1x:*-S2x:C1z-C2y; C1y-C2y:*-*:C1z+C6a+N1y-C2y+C6a+N1y; C1z-C2y:S2x-*:C1a+C1a+C1y-C1b+C1x+C2y; S2x-S2x:C1z+*-*+C1x:C1y-C1y
KEGG reaction class RC02474 (atom-type changes at the reaction centre, the different atoms and the matched atoms)

Substrate-product pairs:
* Deacetylcephalosporin C / Penicillin N

Reactions:
* Deacetylcephalosporin C + H2O + 2 Succinate + 2 CO2 <=> Penicillin N + 2 2-Oxoglutarate + 2 Oxygen (R05228)
